A compound

Reactions
  this compound + H2O + Acceptor <=> 4,4'-Diapolycopen-4-oate + Reduced acceptor (R11913, EC 1.2.99.10)

This compound is 4,4'-Diapolycopen-4-al.
KEGG compound C21766
